LINC00629 (Homo sapiens): relations recorded in Comparative Toxicogenomics Database

LINC00629 is affected by S-(1,2-dichlorovinyl)-L-cysteine [PMID 35811015]; lipopolysaccharide [PMID 35811015].